An enzyme

This enzyme is Transferred to 7.3.2.7.
EC 3.6.3.16
Class: Hydrolases > Acting on acid anhydrides > Acting on acid anhydrides to catalyse transmembrane movement of substances

Comment:
* Transferred entry: arsenite-transporting ATPase. Now EC 7.3.2.7, arsenite-transporting ATPase

History:
* EC 3.6.3.16 created 2000, deleted 2019
